A compound

Properties
Formula: C6H7NO2
Exact mass: 125.0477
Mol weight: 125.13

Reactions
this compound <=> Aminohydroquinone (R06988, EC 5.4.4.3)
this compound <=> 4-Aminocatechol (R09284, EC 5.4.4.3)
3-Nitrophenol + 2 NADH + 2 H+ <=> this compound + 2 NAD+ + H2O (R09288, EC 1.7.1.-)

Pathways
Aminobenzoate degradation (map00627)
Microbial metabolism in diverse environments (map01120)

This compound is 3-Hydroxyaminophenol.
KEGG compound C14602
Also called: 3-Hydroxylaminophenol

Cross-references
PubChem: 17395602
J-GLOBAL: J832.953B
